Reaction: H(+) + cortisol + NADPH = 11beta,17alpha,21-trihydroxypregnenolone + NADP(+)
Mass and charge balanced.
Compounds:
- H(+) (MNXM1; mnx:PROTON), H, charge 1, SMILES [H+]
- cortisol (MNXM730404; chebi:17650), C21H30O5, charge 0, SMILES C[C@]12CCC(=O)C=C1CC[C@@H]1[C@@H]2[C@@H](O)C[C@@]2(C)[C@H]1CC[C@]2(O)C(=O)CO
- NADPH (MNXM738702; chebi:57783), C21H26N7O17P3, charge -4, SMILES NC(=O)C1=CN([C@@H]2O[C@H](COP(=O)([O-])OP(=O)([O-])OC[C@H]3O[C@@H](N4C=NC5=C4N=CN=C5N)[C@H](OP(=O)([O-])[O-])[C@@H]3O)[C@@H](O)[C@H]2O)C=CC1
- 11beta,17alpha,21-trihydroxypregnenolone (MNXM33191; chebi:27783), C21H32O5, charge 0, SMILES C[C@]12CC[C@H](O)CC1=CC[C@@H]1[C@@H]2[C@@H](O)C[C@@]2(C)[C@H]1CC[C@]2(O)C(=O)CO
- NADP(+) (MNXM5; chebi:58349), C21H25N7O17P3, charge -3, SMILES NC(=O)C1=CC=C[N+]([C@@H]2O[C@H](COP(=O)([O-])OP(=O)([O-])OC[C@H]3O[C@@H](N4C=NC5=C4N=CN=C5N)[C@H](OP(=O)([O-])[O-])[C@@H]3O)[C@@H](O)[C@H]2O)=C1

The same reaction in each source database:
- ModelSEED: NADPH + H+ + Cortisol = NADP + 11beta,17alpha,21-Trihydroxypregnenolone

Names: Cortisol delta5-delat4-isomerase; 3beta-hydroxy-Delta(5)-steroid dehydrogenase; steroid Delta-isomerase
EC numbers: 1.1.1.145 (3beta-hydroxy-Delta(5)-steroid dehydrogenase); 5.3.3.1 (steroid Delta-isomerase)
Source identifiers: ModelSEED rxn02040
MetaNetX MNXR134330
